Organism: Rhodopirellula baltica (strain DSM 10527 / NCIMB 13988 / SH1)

Sub-pathway: glycerone phosphate from L-rhamnose
Step 1 of 3: L-rhamnose isomerase, gene rhaA (RB678), UniProt Q7UYE5, EC 5.3.1.14
  L-rhamnopyranose = L-rhamnulose [RHEA:23160]
  Cofactors: Mn(2+)
  Location: Cytoplasm
  Function: Catalyzes the interconversion of L-rhamnose and L-rhamnulose.
  Evidence for the pathway: by sequence model

Pathway: L-rhamnose degradation (carbohydrate degradation) in Rhodopirellula baltica (strain DSM 10527 / NCIMB 13988 / SH1).
